IFP35-NMI complex

Organism: Homo sapiens

Subunits
Interferon-induced 35 kDa protein (IFI35, UniProt P80217). Not yet known.
N-myc-interactor (NMI, UniProt Q13287). May be involved in augmenting coactivator protein recruitment to a group of sequence-specific transcription factors. Augments cytokine-mediated STAT transcription. Enhances CBP/p300 coactivator protein recruitment to STAT1 and STAT5.